Histone-lysine N-methyltransferase, H3 lysine-4 specific (SET1, YHR119W, UniProt P38827); also called COMPASS component SET1, Lysine N-methyltransferase 2, SET domain-containing protein 1

Organism: Saccharomyces cerevisiae S288C
EC: 2.1.1.354
Location: Nucleus (Probable). Chromosome (Probable)
General function: Involved in histone-lysine N-methyltransferase activity
Specific function: Catalytic component of the COMPASS (Set1C) complex that specifically mono-, di- and trimethylates histone H3 to form H3K4me1/2/3, which subsequently plays a role in telomere length maintenance and transcription elongation regulation

Pathways:
Lysine degradation (ec00310)

Metabolites:
S-Adenosyl-L-methionine

Gene Ontology:
Component: macromolecular complex; protein complex; chromatin remodeling complex; Set1C/COMPASS complex
Function: protein binding; protein methyltransferase activity; protein-lysine N-methyltransferase activity; catalytic activity; histone-lysine N-methyltransferase activity; transferase activity; transferase activity, transferring one-carbon groups; methyltransferase activity; binding
Process: cellular process; cellular component organization at cellular level; organelle organization; chromosome organization; chromatin organization; chromatin modification

References:
PMID 8091229, PMID 9398665, PMID 9988274, PMID 11742990, PMID 11751634, PMID 11687631, PMID 11818070, PMID 11805083, PMID 12353038, PMID 11752412, PMID 12060701, PMID 14636589, PMID 14562106, PMID 12845608, PMID 15949446, PMID 17330950, PMID 17287358, PMID 18407956